Organism: Enchytraeus buchholzi (Grindal worm)

Sub-pathway: acetate from ethanol
Step 2 of 2: Aldehyde dehydrogenase, gene ALDH, UniProt Q27640, EC 1.2.1.3
  an aldehyde + NAD(+) + H2O = a carboxylate + NADH + 2 H(+) [RHEA:16185]

Pathway: ethanol degradation (alcohol metabolism) in Enchytraeus buchholzi (Grindal worm).
